Reaction: H2O + Succinimide <-> Succinamate (SABIO-RK)

Blastobacter sp.: maleimide hydrolase (EC 3.5.2.16).
  - H2O + Succinimide => Succinamate; rate law Noncompetitive product inhibition; pH 7.5, 30 °C; Ki(Succinamate) 0.00144 M, concentration(Succinamate) 0 to 0.0004 M, concentration(Succinimide) 0.00025 to 0.02 M
Blastobacter sp.: maleimide hydrolase (EC 3.5.2.16). Source: Imidase, a dihydropyrimidinase-like enzyme involved in the metabolism of cyclic imides (PMID 9030755).
  - H2O + Succinimide => Succinamate; rate law Michaelis-Menten; pH 7.5, 30 °C; Km(Succinimide) 0.00094 M, Vmax/Km(Succinimide) 16.17 l g^-1 s^-1, concentration(Succinimide) 0 to 0.02 M, Vmax 0.01517 mol s^-1 g^-1
  - Succinamate => Succinimide + H2O; rate law Michaelis-Menten; pH 6, 30 °C; Vmax/Km(Succinamate) 0.04167 l g^-1 s^-1, concentration(Succinamate) 0 to 0.02 M, Vmax 0.001 mol s^-1 g^-1, Km(Succinamate) 0.024 M